HYPOCOTYL_VASCULAR_SYSTEM
Arabidopsis thaliana, PlantGSEA

PO:0008015 hypocotyl vascular system

Authors: TAIR workers
Collection: PO

Genes (11):
AT2G44300 AT3G46960 AT4G29650 FKD1 IRX3 P5CS2 PRHA PTR1 TAA1 THIC XIP1
